Pathway figure: A model for piRNA biogenesis in the Drosophila ovary
Paper: The piRNA pathway in flies: highlights and future directions. Paloma M Guzzardo, et al. Curr Opin Genet Dev. ;23(1):44-52. PMC3621807, F1
Candidate Drosophila melanogaster genes, from OCR of the figure and alias matching: egg, cuff, rhi, zuc, vas, piwi, aub, Me, AGO3, Hen1

Caption: A model for piRNA biogenesis in the Drosophila ovary. (a) Two distinct piRNA pathways are active in a stage 10 egg chamber of the Drosophila ovary. The nurse cells that provide nutrients to the oocyte and the oocyte itself make up the germ cells of the ovary, shown in blue. The monolayer of somatic follicle cells surrounding the oocyte is shown in green. Nuclei are indicated as circles within each cell. (b) In follicle cells, primary piRNAs arise from flamenco and are processed through a cascade of enzymatic cuts. Transcription by RNA polymerase II (Pol2) depends on deposition of Histone 3 Lysine 9 trimethyl marks (H3K9me3) by Eggless (Egg). Regulatory cis-acting elements, indicated as green boxes, upstream of the transcriptional start site could affect Pol2 recruitment and transcription. Additionally, clusters could carry cis elements within themselves, shown in red, that affect downstream processing. After processing of the primary cluster transcript by unknown activities, piRNA intermediates are cleaved by the nuclease, Zucchini (Zuc). After 5′ end formation, transcripts with a U at the first position are preferentially loaded into Piwi. Trimming activity, which could be carried out by redundant nucleases, shortens the transcript to its mature length. This process is coupled to 2′-O-methylation by Hen1. (c) The transcription of clusters in germ cells can occur bidirectionally. In addition to Egg, the HP1 homolog Rhino (Rhi) and Cutoff (Cuff) are essential for transcription. Subsequently, the helicase UAP56 binds the primary transcript and escorts it to the nuclear periphery. There, it is handed over to another RNA helicase Vasa (Vas) and arrives at its site of biogenesis, the nuage. After primary processing by similar machinery as in (a), primary piRNAs are loaded into Piwi and Aub, and potentially Ago3. These primary piRNAs can be used to kick-start the ping-pong amplification cycle, which silences transposons post-transcriptionally.
